STUB1-DT (Homo sapiens): relations recorded in Comparative Toxicogenomics Database

STUB1-DT is affected by aristolochic acid A [PMID 33212167].